Pathway figure: Synthesis pathway for penicillin G and penicillin N
Paper: Comparative genomics of Alexander Fleming’s original Penicillium isolate (IMI 15378) reveals sequence divergence of penicillin synthesis genes. Ayush Pathak, et al. Sci Rep. 2020;10:15705. PMC7515868, F1

Caption: (A) Synthesis pathway for penicillin G and penicillin N. Bold italics indicate genes producing enzymes that catalyse each step (next to arrows). (B) Regulatory genes considered in this study that either upregulate (+) or downregulate (−) expression of the effector enzymes above.
